MNXR200424: reaction in the MetaNetX namespace

Reaction: (L-tryrosyl)adenylate + a tRNAPhe = an L-tyrosyl-[tRNAPhe] + AMP
Not balanced or not checked.
Compounds:
- (L-tryrosyl)adenylate (MNXM1559684; metacycM:CPD-25513), C19H23N6O9P, charge 0, SMILES NC1=C2N=CN([C@@H]3O[C@H](COP(=O)([O-])OC(=O)[C@@H]([NH3+])CC4=CC=C(O)C=C4)[C@@H](O)[C@H]3O)C2=NC=N1
- a tRNAPhe (MNXM90753; metacycM:PHE-tRNAs), C28H34N11O21P3*, charge -3, SMILES [*]OP(=O)([O-])OC[C@H]1O[C@@H](N2C=CC(N)=NC2=O)[C@H](O)[C@@H]1OP(=O)([O-])OC[C@H]1O[C@@H](N2C=CC(N)=NC2=O)[C@H](O)[C@@H]1OP(=O)([O-])OC[C@H]1O[C@@H](N2C=NC3=C(N)N=CN=C32)[C@H](O)[C@@H]1O
- an L-tyrosyl-[tRNAPhe] (MNXM1563153; metacycM:Tyr-tRNAPhe), C37H44N12O23P3*, charge -2, SMILES [*]OP(=O)([O-])OC[C@H]1O[C@@H](N2C=CC(N)=NC2=O)[C@H](O)[C@@H]1OP(=O)([O-])OC[C@H]1O[C@@H](N2C=CC(N)=NC2=O)[C@H](O)[C@@H]1OP(=O)([O-])OC[C@H]1O[C@@H](N2C=NC3=C(N)N=CN=C32)[C@H](OC(=O)[C@@H]([NH3+])CC2=CC=C(O)C=C2)[C@@H]1O
- AMP (MNXM728294; chebi:456215), C10H12N5O7P, charge -2, SMILES NC1=NC=NC2=C1N=CN2[C@@H]1O[C@H](COP(=O)([O-])[O-])[C@@H](O)[C@H]1O

The same reaction in each source database:
- MetaCyc RXN-23956: (L-tryrosyl)adenylate + a tRNAPhe => an L-tyrosyl-[tRNAPhe] + AMP + H+
